# (Gal)1 (GlcA)1
KEGG glycan G10003

## Properties
- Mass: 356.3
- Composition: (Gal)1 (GlcA)1

## Cross-references
- CCSD
- GlyTouCan: G59485DR
- JCGGDB: JCGG-STR015096
